Organism: Mus musculus
Source: TRRUST v2
Content: regulatory links found by sentence-based text mining and checked by hand

Repressed targets (1):
- Scnn1a (sodium channel, nonvoltage-gated 1 alpha): PMID 17332896, 19473990

Targets, direction not stated (1):
- Hoxd4 (homeobox D4): PMID 12242306

Transcription factor: Mllt3 (myeloid/lymphoid or mixed-lineage leukemia; translocated to, 3)
